# (GlcNAc)5 (Man)3 (Asn)1
KEGG glycan G12113

Properties
  Mass: 1502.4 (Asn)
  Composition: (GlcNAc)5 (Man)3 (Asn)1

Cross-references
  CCSD
  GlyTouCan: G29011JC
  JCGGDB: JCGG-STR006972
